Pathway figure: Regulatory mechanisms and biological functions of MTHFD2 in cancer
Paper: More Than a Metabolic Enzyme: MTHFD2 as a Novel Target for Anticancer Therapy?. Zhiyuan Zhu, et al. Front Oncol. 2020;10:658. PMC7199629, Figure 2
Possible Homo sapiens genes, matched automatically to the figure's text: MTHFD2, ATF4, SOX7

Caption: The regulatory mechanisms and biological functions of MTHFD2 in cancer. The gene expression of MTHFD2 is transcriptionally regulated by various transcriptional factors and post-transcriptionally regulated by microRNAs. Extracellular stimuli may modulate MTHFD2 expression via mTORC1/ATF4 signaling pathway. The canonical role of MTHFD2 is converting one-carbon units for de novo purine synthesis. It may also involve in the production of redox equivalent (NADPH) for oxidative stress defense. In the nucleus, this enzyme may play a role in DNA replication, RNA processing and translation.
